A compound

Properties
- Formula: C9H14N4O5
- Exact mass: 258.0964
- Mol weight: 258.2313

This compound is Acadesine.
KEGG compound C04663
Also called: AICA riboside; 5-Amino-1-beta-D-ribofuranosylimidazole-4-carboxamide; 5-Aminoimidazole-4-carboxamide-1-beta-D-ribofuranoside

Comment
- Same as: D02742

Cross-references
- CAS: 2627-69-2
- PubChem: 7247
- ChEBI: 177803
- NIKKAJI: J2.752.825B
